# neuroplastin
KEGG ortholog K22653
Symbol: NPTN

Functional classification
- KEGG Orthology (KO) > Brite Hierarchies > Protein families: signaling and cellular processes > Cell adhesion molecules
- Cell adhesion molecules > Immunoglobulin superfamily > Other

Genes in model organisms
- Homo sapiens (human): NPTN
- Mus musculus (house mouse): Nptn
- Rattus norvegicus (rat): Nptn
- Danio rerio (zebrafish): nptna, nptnb

References
- Shirozu M et al. Characterization of novel secreted and membrane proteins isolated by the signal sequence trap method. Genomics 37:273-80 (1996) PMID:8938438
